Text mining of the figure suggests these Homo sapiens genes: DECR1, NFKB1, TNF, IL6, FAM20C, IL1A, IL1B, BLVRA, PARP1, COL11A2, PARP2, PARP3, PARP4, PARP6, PARP8, PARP9, PARP10, PARP11, PARP12, PARP14, PARP15, PARP16, TNKS, TNKS2, TIPARP, CYBA, CYBB, DUOX1, DUOX2, NCF1, NCF2, NCF4, NOX1, NOX3, NOX4, NOX5, RAC1

Caption: The potential mechanisms underlying bilirubin's involvement in the pathogenesis of Parkinson's disease. (A) Oxidative stress constitutes a plausible pathway by which BR may exert neurotoxic effects in Parkinson's disease. (B) BR may contribute to the pathogenesis of Parkinson's disease via neuroinflammatory process. (C) Mitochondrial dysfunction may serve as a mechanistic link between BR and the progression of Parkinson's disease. (D) Glutamate excitotoxicity and dysregulation of autophagy as potential underlying mechanisms through which BR may affect the development of Parkinson's disease
Paper: Bilirubin in Parkinson’s disease: pathogenic mechanisms and therapeutic potentials. Yuping Wan, et al. Front Neurosci. 2026 Apr 28;20(NA). PMC13161110, F3
Pathway figure: Potential mechanisms underlying bilirubin's involvement in the pathogenesis of Parkinson's disease
